Organism: Caldanaerobacter subterraneus subsp. tengcongensis (strain DSM 15242 / JCM 11007 / NBRC 100824 / MB4) (Thermoanaerobacter tengcongensis)

Member: Uronate isomerase, gene uxaC (TTE1939), UniProt Q8R8Q6, EC 5.3.1.12
  D-glucuronate = D-fructuronate [RHEA:13049]
  aldehydo-D-galacturonate = keto-D-tagaturonate [RHEA:27702]
  Evidence for the pathway: by sequence model

Pathway: pentose and glucuronate interconversion (carbohydrate metabolism) in Caldanaerobacter subterraneus subsp. tengcongensis (strain DSM 15242 / JCM 11007 / NBRC 100824 / MB4) (Thermoanaerobacter tengcongensis).
